# D-tagatose-1,6-bisphosphate aldolase subunit gatY (gatY, b2096, UniProt P0C8J6); also called TBPA, TagBP aldolase, D-tagatose-bisphosphate aldolase class II, Tagatose-bisphosphate aldolase

Organism: Escherichia coli K-12 MG1655
EC: 4.1.2.40
General function: Involved in catalytic activity
Specific function: Catalytic subunit of the tagatose-1,6-bisphosphate aldolase gatYZ, which catalyzes the reversible aldol condensation of dihydroxyacetone phosphate (DHAP or glycerone-phosphate) with glyceraldehyde 3-phosphate (G3P) to produce tagatose 1,6- bisphosphate (TBP). Requires gatZ subunit for full activity and stability. Is involved in the catabolism of galactitol

## Reactions
D-tagatofuranose 1,6-bisphosphate => Dihydroxyacetone phosphate + D-Glyceraldehyde 3-phosphate

## Metabolites
D-Glyceraldehyde 3-phosphate; D-Tagatose 1,6-bisphosphate; Dihydroxyacetone phosphate

## Gene Ontology
Function: aldehyde-lyase activity; binding; carbon-carbon lyase activity; catalytic activity; cation binding; fructose-bisphosphate aldolase activity; ion binding; lyase activity; metal ion binding; transition metal ion binding; zinc ion binding
Process: alcohol metabolic process; carbohydrate metabolic process; disaccharide metabolic process; glucose catabolic process; glucose metabolic process; glycolysis; hexose metabolic process; lactose catabolic process; lactose catabolic process via tagatose-6-phosphate; lactose metabolic process; metabolic process; monosaccharide metabolic process; oligosaccharide metabolic process; primary metabolic process; small molecule metabolic process

## References
PMID 10094700, PMID 9278503, PMID 11976750, PMID 16738553, PMID 9097040, PMID 8955298